Curated chemical-gene interactions, Comparative Toxicogenomics Database
Organism: Sus scrofa

Interactions in context:
- the compound inhibits the reaction [N,N,N',N'-tetrakis(2-pyridylmethyl)ethylenediamine results in increased expression of PTGS2 protein] (PMID 18845708)

Effects on cell and tissue processes:
- the compound results in decreased alpha-amylase activity, in Pancreas (PMID 28724199)

Compound: caffeic acid phenethyl ester (MeSH C055494)
